Organism: Serratia proteamaculans 568
Source: RegPrecise 3
Regulator type: Transcription factor
Regulation mode: repressor
Size: 2 genes in 1 operons
Method: comparative genomics reconstruction; positions are relative to the first gene's start codon

Regulated operons:
Operon treB-treC
  Site: AACCGGGAACGTTCCCATTC at -105 (score 6.5)
  treB (Spro_0529): PTS system, trehalose-specific IIB component (EC 2.7.1.69) / PTS system, trehalose-specific IIC component (EC 2.7.1.69)
  treC (Spro_0528): Trehalose-6-phosphate hydrolase (EC 3.2.1.93)

Regulon: TreR regulon
Biological process: Trehalose utilization
Effector: Trehalose-6-phosphate
Regulator family: LacI
Regulator locus tag: Spro_0534
Regulog: TreR - Enterobacteriales
